Equation: holo-[aryl-carrier protein] + 3,4-dihydroxybenzoate + ATP = 3,4-dihydroxybenzoyl-[aryl-carrier protein] + AMP + diphosphate
Left side:
- holo-[aryl-carrier protein]: GENERIC:15903; reactive part O-(pantetheine-4'-phosphoryl)-L-serine residue (CHEBI:64479)
- 3,4-dihydroxybenzoate: CHEBI:36241; formula C7H5O4, charge -1; SMILES O=C([O-])c1ccc(O)c(O)c1
- ATP [ATP(4−)]: CHEBI:30616; formula C10H12N5O13P3, charge -4; SMILES Nc1ncnc2c1ncn2[C@@H]1O[C@H](COP(=O)([O-])OP(=O)([O-])OP(=O)([O-])[O-])[C@@H](O)[C@H]1O
Right side:
- 3,4-dihydroxybenzoyl-[aryl-carrier protein]: GENERIC:15941; reactive part O-[S-(3,4-dihydroxybenzoyl)pantetheine-4'-phosphoryl]serine residue (CHEBI:144963)
- AMP [adenosine 5'-monophosphate(2−)]: CHEBI:456215; formula C10H12N5O7P, charge -2; SMILES Nc1ncnc2c1ncn2[C@@H]1O[C@H](COP(=O)([O-])[O-])[C@@H](O)[C@H]1O
- diphosphate [diphosphate(3−)]: CHEBI:33019; formula HO7P2, charge -3; SMILES O=P([O-])([O-])OP(=O)([O-])O
Reaction SMILES (left to right): *N[C@@H](COP(=O)([O-])OCC(C)(C)[C@@H](O)C(=O)NCCC(=O)NCCS)C(*)=O.O=C([O-])C1=CC(O)=C(O)C=C1.NC1=NC=NC2=C1N=CN2[C@@H]1O[C@H](COP(=O)([O-])OP(=O)([O-])OP(=O)([O-])[O-])[C@@H](O)[C@H]1O>>*N[C@@H](COP(=O)([O-])OCC(C)(C)[C@@H](O)C(=O)NCCC(=O)NCCSC(=O)C1=CC=C(O)C(O)=C1)C(*)=O.NC1=NC=NC2=C1N=CN2[C@@H]1O[C@H](COP(=O)([O-])[O-])[C@@H](O)[C@H]1O.O=P([O-])([O-])OP(=O)([O-])O
Status: approved, chemically balanced.

Enzymes curated in Swiss-Prot (1 proteins, 1 organisms):
- Bacillus anthracis: asbC (Q81RQ7; experimental; PMID:17346033)

Literature: PMID:17346033

Enzyme classification: EC 6.2.1.62, 3,4-dihydroxybenzoate--[aryl-carrier protein] ligase
Cross-references: MetaCyc RXN-19494; KEGG R12575
Comment: Multi-step reaction: RHEA:62468 and RHEA:62476
Rhea entry RHEA:62460.
